12-Hydroxy-5,8,10,14-eicosatetraenoic Acid
Ovis aries, Comparative Toxicogenomics Database, MeSH D019377

Interactions in context:
- 12-Hydroxy-5,8,10,14-eicosatetraenoic Acid inhibits the reaction [Sodium Salicylate inhibits the reaction [PTGS1 protein results in increased metabolism of Arachidonic Acid]] (PMID 12538810)
- 12-Hydroxy-5,8,10,14-eicosatetraenoic Acid inhibits the reaction [Sodium Salicylate results in decreased activity of PTGS1 protein] (PMID 12538810)
